Polychlorinated Biphenyls
Drosophila melanogaster, Comparative Toxicogenomics Database, MeSH D011078

Polychlorinated Biphenyls analog results in decreased activity of protein alternative form:
- SLC18A2 (PMID 15849736)
